A lipid-related gene of Homo sapiens (LIPID MAPS Proteome Database).

Cofactor: Name=Ca(2+); Xref=ChEBI
Function: May mediate accelerated ATP-independent bidirectional transbilayer migration of phospholipids upon binding calcium ions that results in a loss of phospholipid asymmetry in the plasma membrane. May play a central role in the initiation of fibrin clot formation, in the activation of mast cells and in the recognition of apoptotic and injured cells by the reticuloendothelial system. Seems to play a role in apoptosis, through translocation of cardiolipin from the inner to the outer mitochondrial membrane which promotes BID recruitment and enhances tBid-induced mitochondrial damages.
Ptm: Phosphorylation at Thr-21 by PKC/PRKCD upon apoptotic stimuli enhances flip-flop activity.
Similarity: Belongs to the phospholipid scramblase family.
Subcellular Location: Mitochondrion membrane ; Single-pass type II membrane protein .
Subunit: Interacts with PDCD6 in a calcium-dependent manner.
Tissue Specificity: Expressed in heart, placenta, lung, liver, skeletal muscle, kidney, pancreas, spleen, thymus, prostate, uterus, small intestine and peripheral blood lymphocytes. Not detected in testis, brain and liver.
GO function: calcium-dependent protein binding (IPI); calcium ion binding (NAS); phospholipid scramblase activity (NAS)
GO process: apoptotic process (IEA); cellular response to lipopolysaccharide (IEA); cholesterol homeostasis (IEA); glucose homeostasis (IEA); phospholipid scrambling (NAS)
GO component: integral component of membrane (IEA); mitochondrion (IEA); plasma membrane (IDA)
Domains: Scramblase

Name of this entry: PLSCR3, phospholipid scramblase 3 (Homo sapiens).